KF 17837
Homo sapiens, Comparative Toxicogenomics Database, MeSH C081198

Effects on cell and tissue processes:
- KF 17837 results in increased apoptotic process, in Neutrophils (PMID 10770286)
